Spindle pole body intermediate layer 2 complex
Organism: Saccharomyces cerevisiae S288C
Complex Portal accession: CPX-1420

Component of the spindle pole body, which is responsible for the nucleation and organisation of microtubules within the cell, thus playing a role in chromosome segregation in mitosis and meiosis and controlling cytoplasmic interphase microtubules.

Properties: The spindle pole body (SPB) consists of a series of stacked layers embedded in the nuclear envelope. The inner plaque is the area where the microtubules dock to the SPB and harbors the gamma-tubulin small complex (CPX-1198) and the N-terminus of SPC110. The central plaque and the Intermediate layer 2 (IL2) layer are the two core layers. This core is composed of 5 proteins. SPC29 and CMD1 reside in the central plaque. SPC42 is thought to begin within the central plaque, but terminate in the IL2 layer. The C-terminus of SPC110 is in the central plaque where it binds CMD1. The C-terminus of CNM67 lies in the IL2 layer where it binds SPC42 and links the SPB core to the outer plaque. The outer plaque is the cytoplasmic boundary of the SPB where the astral microtubules nucleate from a second region of gamma-tubulin.

Gene Ontology: regulation of microtubule nucleation (GO:0010968); structural constituent of cytoskeleton (GO:0005200); central plaque of spindle pole body (GO:0005823)

Components:
- SPC42 (Spindle pole body component SPC42, UniProt P36094)
- CNM67 (Chaotic nuclear migration protein 67, UniProt P53865)

Evidence: physical interaction evidence used in manual assertion (ECO:0000353); intact:EBI-1567021
References: PMID 22491889